A compound

[Properties]
* Formula: C8H14NO8PR2

[Reactions]
* S-Adenosyl-L-methionine + Phosphatidylethanolamine <=> S-Adenosyl-L-homocysteine + this compound (R02056, EC 2.1.1.17)
* S-Adenosyl-L-methionine + this compound <=> S-Adenosyl-L-homocysteine + Phosphatidyl-N-dimethylethanolamine (R03424, EC 2.1.1.16, 2.1.1.71)

[Pathways]
* Glycerophospholipid metabolism (map00564)
* Metabolic pathways (map01100)
* Biosynthesis of secondary metabolites (map01110)

[Modules]
* Phosphatidylcholine (PC) biosynthesis, PE => PC (M00091)

The compound described above: Phosphatidyl-N-methylethanolamine
KEGG compound C01241

[Cross-references]
* PubChem: 4462
* ChEBI: 15958
